CACNB1 (Homo sapiens): relations recorded in HumanCyc
The pairs below are inferred automatically from reactions and complexes. Any citations are for those, not for the pair itself.

CACNB1 catalyses a step that follows the step catalysed by SLC24A1 [PMID 1309948, 2457808, 2844759, 5961668, 6218823, 8107964 and 56 more]; SLC8A3 [PMID 1309948, 1374913, 2457808, 2844759, 5961668, 6218823 and 54 more].
CACNB1 catalyses a step that precedes the step catalysed by SLC24A1 [PMID 1309948, 2457808, 2844759, 5961668, 6218823, 8107964 and 56 more]; SLC8A3 [PMID 1309948, 1374913, 2457808, 2844759, 5961668, 6218823 and 54 more].
CACNB1 controls transport of the chemical calcium(2+) [PMID 1309948, 2457808, 2844759, 5961668, 6218823, 8107964 and 49 more].